O,O-diethyl O-3,5,6-trichloro-2-pyridyl phosphate
Daphnia pulicaria, Comparative Toxicogenomics Database, MeSH C009618

Effects on cell and tissue processes:
- [Piperonyl Butoxide results in increased response to toxic substance] which results in increased susceptibility to O,O-diethyl O-3,5,6-trichloro-2-pyridyl phosphate, in Tissues (PMID 29059598)
